7,8-dihydroneopterin triphosphate biosynthesis in Helicobacter pylori (strain Shi470)

Class: Cofactor biosynthesis

Sub-pathway: 7,8-dihydroneopterin triphosphate from GTP
Step 1 of 1: GTP cyclohydrolase 1, gene folE (HPSH_04890), UniProt B2UU76, EC 3.5.4.16
  GTP + H2O = 7,8-dihydroneopterin 3'-triphosphate + formate + H(+) [RHEA:17473]
  Evidence for the pathway: by sequence model
